Organism: Homo sapiens
Assembly: Heterodimer

Components:
- ATF3 (Cyclic AMP-dependent transcription factor ATF-3, UniProt P18847), 1 copy
- ATF4 (Cyclic AMP-dependent transcription factor ATF-4, UniProt P18848), 1 copy

Evidence: physical interaction evidence used in manual assertion (ECO:0000353); intact:EBI-26588629
References: PMID 28186491, PMID 23661758

Complex: bZIP transcription factor complex, ATF3-ATF4
Complex Portal accession: CPX-6385
Also called: ATF4-ATF3 transcription factor complex

Transcription factor complex which binds to a specific DNA consensus sequence to regulate transcription. The DNA recognition sequence depends on the composition of the bZIP dimer with the complex either binding to the preferred region of one of the partners or to a novel bZIP cognate site.

Properties: Dimerization is mediated by the basic leucine-zipper (bZIP) 60-80 amino acid domain, consisting of a highly conserved DNA binding basic region and a more diversified leucine zipper dimerization region. The latter domain adopts an alpha helical structure where leucine, or leucine-like, side chains line up on the same side of the helix and interact with the alpha helix of the leucine zipper of the other family member to enable dimer formation. DNA binding specificity appears to be linked to low-affinity binding sites which guide transcription factors to their cognate target sites.

Gene Ontology: nucleus (GO:0005634); DNA-binding transcription factor activity, RNA polymerase II-specific (GO:0000981); RNA polymerase II transcription regulatory region sequence-specific DNA binding (GO:0000977); regulation of transcription by RNA polymerase II (GO:0006357); RNA polymerase II transcription regulator complex (GO:0090575)